Relations of Homo sapiens TRIM80P in Comparative Toxicogenomics Database, through Pathway Commons

TRIM80P is affected by sodium arsenite [PMID 34032870].